Organism: Homo sapiens
Source: CollecTRI2
Regulator class: DNA-binding transcription factor
Content: signed links from curated resources and from text mining of abstracts (ExTRI2); counts in brackets are statements of an increase or a decrease

Activated targets (1):
- SHH (sonic hedgehog signaling molecule): ExTRI2 (2 up, 0 down); PMID 21937600

Regulator: SKOR2 (SKI family transcriptional corepressor 2)
